Organism: Escherichia coli K-12 MG1655
Location: Cell membrane; Single-pass membrane protein
General function: Involved in electron carrier activity
Specific function: Formate dehydrogenase allows E.coli to use formate as major electron donor during anaerobic respiration, when nitrate is used as electron acceptor. The beta chain is an electron transfer unit containing 4 cysteine clusters involved in the formation of iron-sulfur centers. Electrons are transferred from the gamma chain to the molybdenum cofactor of the alpha subunit

Metabolites
Carbon dioxide; Formic acid; Hydrogen ion; Menaquinol 8; NAD; NADH; Ubiquinol-8; Ubiquinone-8

Gene Ontology
Component: cell part; integral to membrane; intrinsic to membrane; membrane part
Function: binding; catalytic activity; electron carrier activity; formate dehydrogenase activity; iron-sulfur cluster binding; metal cluster binding; oxidoreductase activity; oxidoreductase activity, acting on the aldehyde or oxo group of donors; oxidoreductase activity, acting on the aldehyde or oxo group of donors, NAD or NADP as acceptor
Process: cellular metabolic process; cellular respiration; energy derivation by oxidation of organic compounds; generation of precursor metabolites and energy; metabolic process

References
PMID 9097039, PMID 1834669, PMID 9278503, PMID 16738553, PMID 11884747

Protein: Formate dehydrogenase, nitrate-inducible, iron-sulfur subunit (fdnH, b1475, UniProt P0AAJ3); also called Anaerobic formate dehydrogenase iron-sulfur subunit, Formate dehydrogenase-N subunit beta, FDH-N subunit beta